Meclofenamate
KEGG compound C07117
Also called: Meclofenamic acid

## Properties
- Formula: C14H11Cl2NO2
- Exact mass: 295.0167
- Mol weight: 296.14

## Comment
- Same as: D02341

## Cross-references
- CAS: 644-62-2
- PubChem: 9328
- PDB-CCD: JMS[PDBj]
- NIKKAJI: J7.065C
